D-tagatose 6-phosphate degradation in Salmonella dublin (strain CT_02021853)

Class: Carbohydrate metabolism

Sub-pathway: D-glyceraldehyde 3-phosphate and glycerone phosphate from D-tagatose 6-phosphate
Step 2 of 2: D-tagatose-1,6-bisphosphate aldolase subunit GatZ, gene gatZ (SeD_A3612), UniProt B5FHY5
  Function: Component of the tagatose-1,6-bisphosphate aldolase GatYZ that is required for full activity and stability of the Y subunit. Could have a chaperone-like function for the proper and stable folding of GatY. When expressed alone, GatZ does not show any aldolase activity. Is involved in the catabolism of galactitol.
  Evidence for the pathway: by sequence model
